acyl-CoA:acyl-CoA alkyltransferase [(2R)-2-alkyl-3-oxoalkanoate-forming]
KEGG reaction R11958

Equation
2 Acyl-CoA + H2O <=> (R)-2-Alkyl-3-oxoalkanoate + 2 CoA

Compounds
  H2O (C00001, H2O)
  CoA (C00010, C21H36N7O16P3S)
  Acyl-CoA (C00040, C22H35N7O17P3SR)
  (R)-2-Alkyl-3-oxoalkanoate (C21651, C3H2O3R2)

Substrate-product pairs
  CoA / Acyl-CoA (RC00004)

Enzymes
  acyl-CoA:acyl-CoA alkyltransferase (EC 2.3.3.20)

Orthologs
  acyl-CoA:acyl-CoA alkyltransferase (oleA, K22317)

Cross-references
  RHEA: 55983
